dehydroevodiamine
Homo sapiens, Comparative Toxicogenomics Database, MeSH C028633

Effects on cell and tissue processes:
- dehydroevodiamine inhibits the reaction [N-Formylmethionine Leucyl-Phenylalanine results in increased positive regulation of reactive oxygen species biosynthetic process], in Neutrophils (PMID 17109845)
- dehydroevodiamine inhibits the reaction [Tetradecanoylphorbol Acetate results in increased positive regulation of reactive oxygen species biosynthetic process], in Neutrophils (PMID 17109845)
